Organism: Enterococcaceae
Source: RegPrecise 3
Regulator type: Transcription factor
Regulation mode: repressor
Genomes: Enterococcus faecalis V583 (8 genes); Enterococcus faecium DO (3 genes)
Most common sites: TATTTTAGGTGTACCTAAAATA, AAATTTAGGCTTGACTAAAATA, GTATTTAGGTGCGCCTAAAAAT, ATTTTAAGGCAAACCTAAAAAA, ATTTTTAGGTGTGCCTAAAAGT, AAAGTTAGGTAAACCTAAAAAG

Regulated gene orthologs, most conserved first:
- mntA (Manganese ABC transporter, ATP-binding protein): 2 of 2 genomes (EF0575, EfaeDRAFT_2039)
- mntB (Manganese ABC transporter, inner membrane permease protein): 2 of 2 genomes (EF0576, EfaeDRAFT_2038)
- mntC (Manganese ABC transporter, periplasmic-binding protein): 2 of 2 genomes (EF0577, EfaeDRAFT_2037)
- mntH (Manganese transport protein, NRAMP family): 1 of 2 genomes (EF1057)

Regulog: MntR - Enterococcaceae
Biological process: Manganese homeostasis
Effector: Manganese ion, (Mn2+)
Regulator family: DtxR
